NLRP3: a new therapeutic target in alcoholic liver disease
NLRP3: a new therapeutic target in alcoholic liver disease. Subhashini Brahadeeswaran, et al. Front Immunol. 2023;14:1215333. PMC10374212, F3

Activation of membrane receptor (priming signal) leads to acceleration of the intracellular NF-κB signaling pathway that translocates the inflammasome components such as NLRP3 (sensor), and caspase-1 to the cytosol. CYP2E1 mediated ROS production alters the intercellular organelle integrity as well as mitochondrial dysfunction via cytochrome C release. The endogenous factors/secondary signals such as cytochrome C, ATP, ROS act as mediators of NLRP3 inflammasome complex formation, and facilitate autoproteolytic cleavage of caspase-1 which, in turn, cleaves the pro-interleukins IL-1β, IL-18 and Gasdermin D (GSDMD). Ultimately the cell undergoes pyroptotic cell death, further worsening the tissue microenvironment.

Automatic matches of the figure's words to Homo sapiens gene names (unchecked): MYD88, GSDMD, CYP2E1, IL1B
